Organism: Shigella boydii serotype 18 (strain CDC 3083-94 / BS512)

Sub-pathway: 5-aminolevulinate from L-glutamyl-tRNA(Glu)
Step 1 of 2: Glutamyl-tRNA reductase, gene hemA (SbBS512_E1374), UniProt B2TZV8, EC 1.2.1.70
  (S)-4-amino-5-oxopentanoate + tRNA(Glu) + NADP(+) = L-glutamyl-tRNA(Glu) + NADPH + H(+) [RHEA:12344]
  Function: Catalyzes the NADPH-dependent reduction of glutamyl-tRNA(Glu) to glutamate 1-semialdehyde (GSA).
  Evidence for the pathway: by sequence model
Step 2 of 2: Glutamate-1-semialdehyde 2,1-aminomutase, gene hemL (SbBS512_E0146), UniProt B2U2Z9, EC 5.4.3.8
  (S)-4-amino-5-oxopentanoate = 5-aminolevulinate [RHEA:14265]
  Cofactors: pyridoxal 5'-phosphate
  Location: Cytoplasm
  Evidence for the pathway: by sequence model

Sub-pathway: coproporphyrinogen-III from 5-aminolevulinate
Step 4 of 4: Uroporphyrinogen decarboxylase, gene hemE (SbBS512_E4488), UniProt B2TWI4, EC 4.1.1.37
  uroporphyrinogen III + 4 H(+) = coproporphyrinogen III + 4 CO2 [RHEA:19865]
  Location: Cytoplasm
  Function: Catalyzes the decarboxylation of four acetate groups of uroporphyrinogen-III to yield coproporphyrinogen-III.
  Evidence for the pathway: by sequence model

Sub-pathway: protoporphyrinogen-IX from coproporphyrinogen-III (O2 route)
Step 1 of 1: Oxygen-dependent coproporphyrinogen-III oxidase, gene hemF (SbBS512_E2808), UniProt B2TX24, EC 1.3.3.3
  coproporphyrinogen III + O2 + 2 H(+) = protoporphyrinogen IX + 2 CO2 + 2 H2O [RHEA:18257]
  Cofactors: a divalent metal cation
  Location: Cytoplasm
  Evidence for the pathway: by sequence model

Pathway: protoporphyrin-IX biosynthesis (porphyrin-containing compound metabolism) in Shigella boydii serotype 18 (strain CDC 3083-94 / BS512).
